Organism: Homo sapiens

Complexes listed under this subunit:
1. [this subunit] x2 [PDB; PDB:3kdt, PDB:6lx5, PDB:6l37, PDB:6kyp, PDB:6l36, PDB:6l38, PDB:4bcr, PDB:6lx4]

Subunit: PPARA